Pathway figure: Reactions involving ROS, antioxidant systems and energy metabolism
Paper: New Challenges to Study Heterogeneity in Cancer Redox Metabolism. Rui Benfeitas, et al. Front Cell Dev Biol. 2017;5:65. PMC5504267, Figure 2
Automatic matches of the figure's words to Homo sapiens gene names (unchecked): GSS, GCLC, GCLM, CAT, CD4, GSR, NNT, TXN

Caption: Reactions involving ROS, antioxidant systems and energy metabolism. and H2O2 are produced from oxygen through reactions that may oxidize NADPH (dotted arrows, e.g., catalysis by NADPH oxidases). is dismutated to H2O2 by SOD, and and H2O2 may be converted to HO• by Fenton reactions. CAT, PRDX and GPX scavenge H2O2. The catalytic cycles of PRDX and TXN are represented, where SH and SS, respectively, indicate reduced and oxidized (disulfide) thiols. Boxes and dashed arrows indicate the external processes with which the metabolites are associated. For example, XCT/CD44 mediates cysteine import, which may then be incorporated into proteins, such as TXN and PRDX, or may be metabolized to yield GSH. Colors indicate proteins or processes from the same pathway.
